Resveratrol (part 2 of 12)
Rattus norvegicus, Comparative Toxicogenomics Database, MeSH D000077185

- Resveratrol inhibits the reaction [Oxidopamine results in increased expression of BAX protein] (PMID 34302886)
- Resveratrol inhibits the reaction [Paraquat results in increased expression of BAX protein] (PMID 35236239)
- Resveratrol inhibits the reaction [Streptozocin results in increased expression of BAX] (PMID 25191525)
- Resveratrol promotes the reaction [Diethylnitrosamine results in increased expression of BAX protein] (PMID 19073162)
- [Resveratrol co-treated with Streptozocin] results in decreased expression of BBOX1 mRNA (PMID 25905778)
- [1-Methyl-4-phenylpyridinium co-treated with Resveratrol] results in increased expression of BCL2 mRNA (PMID 19466539)
- 2-(4-morpholinyl)-8-phenyl-4H-1-benzopyran-4-one inhibits the reaction [Resveratrol inhibits the reaction [Cadmium Chloride results in decreased expression of BCL2 protein]] (PMID 31433112)
- 6-chloro-2,3,4,9-tetrahydro-1H-carbazole-1-carboxamide inhibits the reaction [Resveratrol inhibits the reaction [Cadmium Chloride results in decreased expression of BCL2 protein]] (PMID 31433112)
- 6-chloro-2,3,4,9-tetrahydro-1H-carbazole-1-carboxamide inhibits the reaction [Resveratrol results in increased expression of BCL2 protein] (PMID 31433112)
- Chloroquine inhibits the reaction [Resveratrol inhibits the reaction [Glucose results in decreased expression of BCL2 protein]] (PMID 28713934)
- dorsomorphin inhibits the reaction [Resveratrol inhibits the reaction [Cadmium Chloride results in decreased expression of BCL2 protein]] (PMID 31433112)
- dorsomorphin inhibits the reaction [Resveratrol inhibits the reaction [Glucose results in decreased expression of BCL2 protein]] (PMID 26054749)
- [Resveratrol co-treated with Propofol] results in increased expression of BCL2 (PMID 23353162)
- Resveratrol inhibits the reaction [acetamiprid results in decreased expression of BCL2 mRNA] (PMID 39067744)
- Resveratrol inhibits the reaction [Cadmium Chloride results in decreased expression of BCL2 mRNA] (PMID 24492640)
- Resveratrol inhibits the reaction [Cadmium Chloride results in decreased expression of BCL2 protein] (PMID 31433112)
- Resveratrol inhibits the reaction [chromium hexavalent ion results in decreased expression of BCL2 protein] (PMID 35024197)
- Resveratrol inhibits the reaction [Cisplatin results in decreased expression of BCL2 protein] (PMID 33587916)
- Resveratrol inhibits the reaction [Diethylnitrosamine results in increased expression of BCL2 protein] (PMID 19073162)
- Resveratrol inhibits the reaction [Gallic Acid results in decreased expression of BCL2 protein] (PMID 19723098)
- Resveratrol inhibits the reaction [Glucose results in decreased expression of BCL2 protein] (PMID 26054749, 28713934)
- Resveratrol inhibits the reaction [MIR136 promotes the reaction [Paraquat results in decreased expression of BCL2 protein]] (PMID 35236239)
- Resveratrol inhibits the reaction [Monocrotophos results in decreased expression of BCL2 mRNA] (PMID 23833438)
- Resveratrol inhibits the reaction [Monocrotophos results in decreased expression of BCL2 protein] (PMID 23833438)
- Resveratrol inhibits the reaction [Oxygen results in increased expression of BCL2 protein] (PMID 22148982)
- Resveratrol inhibits the reaction [Paraquat results in decreased expression of BCL2 protein] (PMID 35236239)
- Resveratrol inhibits the reaction [Testosterone results in increased expression of BCL2 protein] (PMID 25714330)
- [Resveratrol co-treated with Streptozocin] results in increased expression of BCL2A1 mRNA (PMID 25905778)
- Resveratrol inhibits the reaction [Testosterone results in increased expression of BCL2L1 protein] (PMID 25714330)
- 2-(4-morpholinyl)-8-phenyl-4H-1-benzopyran-4-one inhibits the reaction [Resveratrol inhibits the reaction [Glucose results in increased expression of BCL2L11 protein]] (PMID 25471227)
- Resveratrol inhibits the reaction [Glucose results in increased expression of BCL2L11 protein] (PMID 25471227)
- [Resveratrol co-treated with Streptozocin] results in increased expression of BCL3 mRNA (PMID 25905778)
- [Resveratrol co-treated with Streptozocin] results in decreased expression of BDH1 mRNA (PMID 25905778)
- [Ethanol co-treated with Resveratrol] results in increased expression of BDNF mRNA (PMID 23770283)
- Resveratrol inhibits the reaction [[lead acetate results in increased abundance of Lead] which results in decreased cleavage of BDNF protein] (PMID 33978298)
- Resveratrol inhibits the reaction [[lead acetate results in increased abundance of Lead] which results in decreased expression of BDNF mRNA] (PMID 33978298)
- Resveratrol promotes the reaction [Ethanol results in increased expression of BDNF protein] (PMID 23770283)
- [Resveratrol co-treated with Benzo(a)pyrene] results in increased expression of BECN1 protein (PMID 32619457)
- [Resveratrol co-treated with Glucose] results in increased expression of BECN1 protein (PMID 28713934)
- Resveratrol inhibits the reaction [Tetrachlorodibenzodioxin promotes the reaction [DNMT1 protein binds to BRCA1 promoter]] (PMID 24136580)
- Resveratrol inhibits the reaction [Tetrachlorodibenzodioxin results in decreased expression of BRCA1 mRNA] (PMID 24136580)
- Resveratrol inhibits the reaction [Tetrachlorodibenzodioxin results in decreased expression of BRCA1 protein] (PMID 24136580)
- Resveratrol inhibits the reaction [Tetrachlorodibenzodioxin results in increased methylation of BRCA1 promoter] (PMID 24136580)
- [Resveratrol co-treated with Streptozocin] results in increased expression of C1QA mRNA (PMID 25905778)
- [Resveratrol co-treated with Streptozocin] results in increased expression of C1QB mRNA (PMID 25905778)
- [Resveratrol co-treated with Streptozocin] results in increased expression of C1QC mRNA (PMID 25905778)
- [KN 62 results in decreased activity of CAMK4 protein] which results in decreased susceptibility to Resveratrol (PMID 23435869)
- [Resveratrol co-treated with Streptozocin] results in increased expression of CAPG mRNA (PMID 25905778)
- [Resveratrol co-treated with Streptozocin] results in decreased expression of CAR3 mRNA (PMID 25905778)
- Resveratrol inhibits the reaction [[Cholesterol co-treated with Ergosterol] results in increased expression of CASP1 mRNA] (PMID 25833014)
- Resveratrol inhibits the reaction [[Cholesterol co-treated with Ergosterol] results in increased expression of CASP1 protein] (PMID 25833014)
- Resveratrol inhibits the reaction [[Oxygen deficiency co-treated with Blood Glucose deficiency] results in increased expression of CASP1 mRNA] (PMID 26464617)
- Resveratrol inhibits the reaction [[Oxygen deficiency co-treated with Blood Glucose deficiency] results in increased expression of CASP1 protein] (PMID 26464617)
- Resveratrol inhibits the reaction [Cadmium Chloride results in increased cleavage of CASP12 protein] (PMID 31433112)
- Resveratrol inhibits the reaction [Oxidopamine results in increased cleavage of CASP12 protein] (PMID 34302886)
- 2-(4-morpholinyl)-8-phenyl-4H-1-benzopyran-4-one inhibits the reaction [Resveratrol inhibits the reaction [Cadmium Chloride results in increased cleavage of CASP3 protein]] (PMID 31433112)
- 2-(4-morpholinyl)-8-phenyl-4H-1-benzopyran-4-one inhibits the reaction [Resveratrol results in decreased expression of CASP3 protein modified form] (PMID 24602480)
- 6-chloro-2,3,4,9-tetrahydro-1H-carbazole-1-carboxamide inhibits the reaction [Resveratrol inhibits the reaction [Cadmium Chloride results in increased cleavage of CASP3 protein]] (PMID 31433112)
- CASP3 protein affects the reaction [Resveratrol results in decreased expression of SLC9A1 protein] (PMID 18951995)
- dorsomorphin inhibits the reaction [Resveratrol inhibits the reaction [Cadmium Chloride results in increased cleavage of CASP3 protein]] (PMID 31433112)
- RAB7A protein promotes the reaction [Resveratrol inhibits the reaction [Hydrogen Peroxide results in increased expression of CASP3 protein modified form]] (PMID 24889822)
- [Resveratrol co-treated with Estradiol] results in increased activity of CASP3 protein (PMID 24894866)
- [Resveratrol co-treated with Propofol] results in decreased expression of CASP3 (PMID 23353162)
- Resveratrol inhibits the reaction [1-Methyl-4-phenylpyridinium results in increased cleavage of and results in increased activity of CASP3 protein] (PMID 19466539)
- Resveratrol inhibits the reaction [acetamiprid results in increased expression of CASP3 mRNA] (PMID 39067744)
- Resveratrol inhibits the reaction [acetamiprid results in increased expression of CASP3 protein] (PMID 39067744)
- Resveratrol inhibits the reaction [bisphenol A analog results in increased expression of CASP3 mRNA] (PMID 33582552)
- Resveratrol inhibits the reaction [Cadmium Chloride results in increased cleavage of CASP3 protein] (PMID 31433112)
- Resveratrol inhibits the reaction [Cisplatin results in increased cleavage of CASP3 protein] (PMID 33587916)
- Resveratrol inhibits the reaction [Doxorubicin results in increased expression of CASP3] (PMID 24939721)
- Resveratrol inhibits the reaction [Ethanol results in increased expression of CASP3] (PMID 23422878)
- Resveratrol inhibits the reaction [Fenitrothion results in increased expression of CASP3 mRNA] (PMID 34968465)
- Resveratrol inhibits the reaction [Hydrogen Peroxide results in increased expression of CASP3 protein modified form] (PMID 24889822)
- Resveratrol inhibits the reaction [[lead acetate results in increased abundance of Lead] which results in increased expression of CASP3 protein] (PMID 33978298)
- Resveratrol inhibits the reaction [MIR136 promotes the reaction [Paraquat results in increased cleavage of CASP3 protein]] (PMID 35236239)
- Resveratrol inhibits the reaction [Monocrotophos results in increased expression of CASP3 mRNA] (PMID 23833438)
- Resveratrol inhibits the reaction [Monocrotophos results in increased expression of CASP3 protein] (PMID 23833438)
- Resveratrol inhibits the reaction [Oxidopamine results in increased cleavage of CASP3 protein] (PMID 34302886)
- Resveratrol inhibits the reaction [Paraquat results in increased cleavage of CASP3 protein] (PMID 35236239)
- Resveratrol inhibits the reaction [Rotenone results in increased activity of CASP3 protein] (PMID 27016191)
- Resveratrol inhibits the reaction [Streptozocin results in increased cleavage of CASP3 protein] (PMID 26499206)
- Resveratrol inhibits the reaction [Testosterone results in increased expression of CASP3 protein] (PMID 25714330)
- Resveratrol inhibits the reaction [Tobacco Smoke Pollution results in increased activity of CASP3 protein] (PMID 18424637)
- [Resveratrol results in increased activity of SIRT1 protein] which results in decreased expression of CASP3 protein modified form (PMID 23479127)
- Resveratrol results in increased expression of and results in increased cleavage of and results in increased activity of CASP3 protein (PMID 18951995)
- [Sirolimus co-treated with Resveratrol] results in increased cleavage of CASP3 protein (PMID 24304514)
- SIRT1 protein promotes the reaction [Resveratrol inhibits the reaction [Hydrogen Peroxide results in increased expression of CASP3 protein modified form]] (PMID 24889822)
- SIRT1 protein promotes the reaction [Resveratrol inhibits the reaction [Tobacco Smoke Pollution results in increased activity of CASP3 protein]] (PMID 18424637)
- sirtinol inhibits the reaction [Resveratrol inhibits the reaction [Hydrogen Peroxide results in increased expression of CASP3 protein modified form]] (PMID 24889822)
- CASP6 protein affects the reaction [Resveratrol results in decreased expression of SLC9A1 protein] (PMID 18951995)
- CAT protein inhibits the reaction [Resveratrol results in increased cleavage of and results in increased activity of CASP6 protein] (PMID 18951995)
- Phenanthrolines inhibits the reaction [Resveratrol results in increased cleavage of and results in increased activity of CASP6 protein] (PMID 18951995)
- Resveratrol results in increased expression of and results in increased cleavage of and results in increased activity of CASP6 protein (PMID 18951995)
- [Resveratrol co-treated with Estradiol] results in increased activity of CASP7 protein (PMID 24894866)
- Resveratrol inhibits the reaction [Tobacco Smoke Pollution results in increased activity of CASP7 protein] (PMID 18424637)
- SIRT1 protein promotes the reaction [Resveratrol inhibits the reaction [Tobacco Smoke Pollution results in increased activity of CASP7 protein]] (PMID 18424637)
- Resveratrol inhibits the reaction [bisphenol A analog results in increased expression of CASP8 mRNA] (PMID 33582552)
- Resveratrol inhibits the reaction [MIR136 promotes the reaction [Paraquat results in increased expression of CASP8 protein]] (PMID 35236239)
- Resveratrol inhibits the reaction [Paraquat results in increased expression of CASP8 protein] (PMID 35236239)
- Resveratrol inhibits the reaction [bisphenol A analog results in increased expression of CASP9 mRNA] (PMID 33582552)
- Resveratrol inhibits the reaction [Fenitrothion results in increased expression of CASP9 mRNA] (PMID 34968465)
- CAT protein inhibits the reaction [Resveratrol results in decreased expression of SLC9A1 protein] (PMID 18951995)
- Resveratrol affects the reaction [sulfoxaflor results in decreased activity of CAT protein] (PMID 33733559)
- Resveratrol analog inhibits the reaction [bisphenol A results in decreased activity of CAT protein] (PMID 34067838)
- Resveratrol analog inhibits the reaction [bisphenol A results in decreased expression of CAT mRNA] (PMID 34067838)
- Resveratrol inhibits the reaction [1,2-Dimethylhydrazine results in decreased activity of CAT protein] (PMID 16338953, 19523937)
- Resveratrol inhibits the reaction [[Aflatoxin B1 co-treated with Ethanol] results in decreased expression of and results in decreased activity of CAT protein] (PMID 32894639)
- Resveratrol inhibits the reaction [Arsenic Trioxide results in decreased activity of CAT protein] (PMID 23023136)
- Resveratrol inhibits the reaction [bisphenol A results in increased expression of CAT protein] (PMID 37570835)
- Resveratrol inhibits the reaction [CCK protein results in decreased activity of CAT protein] (PMID 16499907)
- Resveratrol inhibits the reaction [Cisplatin results in decreased activity of CAT protein] (PMID 33587916)
- Resveratrol inhibits the reaction [Diazinon results in decreased expression of CAT protein] (PMID 35403302)
- Resveratrol inhibits the reaction [Ethanol results in decreased activity of CAT protein] (PMID 17258234)
- Resveratrol inhibits the reaction [Fenitrothion results in increased activity of CAT protein] (PMID 34968465)
- Resveratrol inhibits the reaction [Fluoxetine results in decreased activity of CAT protein] (PMID 26348076)
- Resveratrol inhibits the reaction [Gentamicins results in increased activity of CAT protein] (PMID 17202664)
- Resveratrol inhibits the reaction [Glucose results in decreased activity of CAT protein] (PMID 26054749)
- Resveratrol inhibits the reaction [Hydrogen Peroxide results in decreased activity of CAT protein] (PMID 22633977, 23691207)
- Resveratrol inhibits the reaction [lipopolysaccharide, E coli O55-B5 results in increased activity of CAT protein] (PMID 18754105)
- Resveratrol inhibits the reaction [[Niacinamide co-treated with Streptozocin] results in decreased activity of CAT protein] (PMID 20307516)
- Resveratrol inhibits the reaction [[Oxygen deficiency co-treated with Glucose deficiency co-treated with Oxygen] results in decreased activity of CAT protein] (PMID 23421680)
- Resveratrol inhibits the reaction [[Streptozocin co-treated with Niacinamide] results in decreased activity of CAT protein] (PMID 21439372, 23677724)
- Resveratrol inhibits the reaction [Streptozocin results in decreased activity of CAT protein] (PMID 26286521, 26499206)
- Resveratrol inhibits the reaction [Streptozocin results in decreased expression of and results in decreased activity of CAT protein] (PMID 24740756)
- Resveratrol inhibits the reaction [Streptozocin results in decreased expression of CAT mRNA] (PMID 22733486)
- Resveratrol inhibits the reaction [Triiodothyronine results in decreased activity of CAT protein] (PMID 23391542)
- Resveratrol promotes the reaction [Streptozocin results in decreased expression of CAT mRNA] (PMID 24740756)
- Resveratrol results in decreased expression of and results in increased activity of CAT protein (PMID 24740756)
- Resveratrol results in increased expression of and results in increased activity of CAT protein (PMID 20861279)
- Resveratrol inhibits the reaction [Streptozocin promotes the reaction [CAV1 protein binds to NOS3 protein]] (PMID 18266981)
- Resveratrol inhibits the reaction [Streptozocin results in increased expression of CAV1 protein] (PMID 18266981)
- Resveratrol inhibits the reaction [Streptozocin inhibits the reaction [CAV3 protein binds to SLC2A4 protein]] (PMID 18266981)
- Resveratrol inhibits the reaction [Streptozocin results in decreased expression of CAV3 protein] (PMID 18266981)
- Resveratrol inhibits the reaction [8-sulfocholecystokinin octapeptide results in increased activity of CCKAR protein] (PMID 24630973)
- Resveratrol affects the reaction [lipopolysaccharide, Escherichia coli O111 B4 results in increased expression of CCL2 mRNA] (PMID 15734790)
- Resveratrol inhibits the reaction [[Cholesterol co-treated with Ergosterol] results in increased expression of CCL2 mRNA] (PMID 25833014)
- Resveratrol inhibits the reaction [[Cholesterol co-treated with Ergosterol] results in increased expression of CCL2 protein] (PMID 25833014)
- Resveratrol inhibits the reaction [Dietary Fats results in increased expression of CCL2 protein] (PMID 25025298)
- Resveratrol inhibits the reaction [Palmitic Acid results in increased expression of CCL2 mRNA] (PMID 25108154)
- Resveratrol inhibits the reaction [Streptozocin results in increased expression of CCL2 protein] (PMID 24513509)
- [Resveratrol co-treated with Streptozocin] results in increased expression of CCL6 mRNA (PMID 25905778)
- Resveratrol inhibits the reaction [Glucose results in increased expression of CCN2 protein] (PMID 26891083)
- SIRT1 protein affects the reaction [Resveratrol inhibits the reaction [Glucose results in increased expression of CCN2 protein]] (PMID 26891083)
- [Streptozocin co-treated with Resveratrol co-treated with Ramipril] results in decreased expression of CCN2 protein (PMID 31062909)
- Resveratrol inhibits the reaction [Glucose results in increased expression of CCND1 protein] (PMID 24971582)
- Resveratrol inhibits the reaction [Tetrachlorodibenzodioxin results in decreased expression of CCND1 mRNA] (PMID 24136580)
- Resveratrol inhibits the reaction [Glucose results in increased expression of CCNE1 protein] (PMID 24971582)
- Resveratrol inhibits the reaction [lipopolysaccharide, E coli O55-B5 results in increased expression of CD14 protein] (PMID 20035708)
- [Resveratrol co-treated with Streptozocin] results in increased expression of CD163 mRNA (PMID 25905778)
- [Resveratrol co-treated with Streptozocin] results in increased expression of CD200R1L mRNA (PMID 25905778)
- Resveratrol promotes the reaction [Dietary Fats results in increased expression of CD36 mRNA] (PMID 21632075)
- Resveratrol inhibits the reaction [sulfoxaflor results in increased expression of CD3E mRNA] (PMID 33733559)
- Resveratrol inhibits the reaction [Cholesterol, Dietary results in increased expression of CD40 protein] (PMID 21574786)
- Resveratrol inhibits the reaction [Cholesterol, Dietary results in increased expression of CD40LG protein] (PMID 21574786)
- [Resveratrol co-treated with Streptozocin] results in increased expression of CD53 mRNA (PMID 25905778)
- [Resveratrol co-treated with Streptozocin] results in increased expression of CD5L mRNA (PMID 25905778)
- [Resveratrol co-treated with Streptozocin] results in increased expression of CD68 mRNA (PMID 25905778)
- [Resveratrol co-treated with Streptozocin] results in increased expression of CD86 mRNA (PMID 25905778)
- [Resveratrol results in decreased expression of CDK5R1 protein] which results in decreased activity of CDK5 protein (PMID 21736731)
- Resveratrol inhibits the reaction [Cadmium Chloride results in increased expression of CDKN1A protein] (PMID 36493885)
- Resveratrol inhibits the reaction [Glucose results in increased expression of CDKN1A protein] (PMID 22561310)
- SIRT1 protein promotes the reaction [Resveratrol inhibits the reaction [Glucose results in increased expression of CDKN1A protein]] (PMID 22561310)
- TP53 protein promotes the reaction [Resveratrol results in increased expression of CDKN1A mRNA] (PMID 20797428)
- Resveratrol inhibits the reaction [Glucose results in increased expression of CDKN1B protein] (PMID 22561310)
- SIRT1 protein promotes the reaction [Resveratrol inhibits the reaction [Glucose results in increased expression of CDKN1B protein]] (PMID 22561310)
- [Resveratrol co-treated with Streptozocin] results in increased expression of CEBPD mRNA (PMID 25905778)
- Resveratrol results in decreased expression of and results in decreased secretion of and results in decreased activity of CEL protein (PMID 16099206)
- [Resveratrol co-treated with Streptozocin] results in increased expression of CES2C mRNA (PMID 25905778)
- [Resveratrol co-treated with Streptozocin] results in increased expression of CFP mRNA (PMID 25905778)
- [Resveratrol analog co-treated with CGA protein] results in decreased expression of CYP17A1 protein (PMID 19603415)
- [[Resveratrol analog co-treated with CGA protein] results in decreased expression of CYP17A1 protein] which results in increased secretion of Progesterone (PMID 19603415)
- [Resveratrol co-treated with CGA protein] results in decreased expression of CYP17A1 protein (PMID 19603415)
- [[Resveratrol co-treated with CGA protein] results in decreased expression of CYP17A1 protein] which results in increased secretion of Progesterone (PMID 19603415)
- Resveratrol inhibits the reaction [(4-(m-Chlorophenylcarbamoyloxy)-2-butynyl)trimethylammonium Chloride binds to and results in increased activity of CHRM1 protein] (PMID 19967050)
- Resveratrol promotes the reaction [CHRM3 protein binds to GJA1 protein] (PMID 17520802)
- Resveratrol inhibits the reaction [acetamiprid results in decreased expression of CHRNA7 mRNA] (PMID 39067744)
- [Resveratrol co-treated with Streptozocin] results in increased expression of CIDEA mRNA (PMID 25905778)
- [Resveratrol co-treated with Streptozocin] results in increased expression of CLEC4F mRNA (PMID 25905778)
- Resveratrol inhibits the reaction [6-chloro-2,3,4,9-tetrahydro-1H-carbazole-1-carboxamide results in decreased expression of COL10A1 protein] (PMID 29653943)
- Resveratrol inhibits the reaction [Carbon Tetrachloride affects the expression of COL1A1 mRNA] (PMID 23262250)
- Resveratrol inhibits the reaction [[cocoa butter co-treated with Cholesterol, Dietary co-treated with Cholates] results in increased expression of COL1A1 mRNA] (PMID 25814186)
- [Resveratrol co-treated with Streptozocin] results in increased expression of COTL1 mRNA (PMID 25905778)
- [Resveratrol co-treated with Streptozocin] results in decreased expression of CPT1A mRNA (PMID 25905778)
- Resveratrol inhibits the reaction [Dietary Fats results in decreased expression of CPT1A mRNA] (PMID 36989710)
- Resveratrol promotes the reaction [Triiodothyronine results in increased expression of CPT1A mRNA] (PMID 23209300)
- 3-(3-chloro-4-hydroxyphenylamino)-4-(4-nitrophenyl)-1H-pyrrole-2,5-dione inhibits the reaction [Resveratrol inhibits the reaction [Colforsin results in increased phosphorylation of CREB1 protein]] (PMID 23292070)
- Okadaic Acid inhibits the reaction [Resveratrol inhibits the reaction [Colforsin results in increased phosphorylation of CREB1 protein]] (PMID 23292070)
- Resveratrol inhibits the reaction [Colforsin promotes the reaction [CREB1 protein binds to POU1F1 promoter]] (PMID 23292070)
- Resveratrol inhibits the reaction [Colforsin results in increased phosphorylation of CREB1 protein] (PMID 23292070)
- Resveratrol inhibits the reaction [[lead acetate results in increased abundance of Lead] which results in decreased expression of CREB1 mRNA] (PMID 33978298)
- Resveratrol inhibits the reaction [[lead acetate results in increased abundance of Lead] which results in decreased phosphorylation of CREB1 protein] (PMID 33978298)
- SIRT1 mutant form inhibits the reaction [Resveratrol inhibits the reaction [Colforsin results in increased phosphorylation of CREB1 protein]] (PMID 23292070)
- Resveratrol inhibits the reaction [CREBBP protein results in increased acetylation of FOXO1 protein] (PMID 19740748)
- [Resveratrol co-treated with Streptozocin] results in decreased expression of CROT mRNA (PMID 25905778)
- Resveratrol inhibits the reaction [Fructose results in increased expression of CRP protein] (PMID 25108154)
- [Resveratrol co-treated with Streptozocin] results in increased expression of CSF1R mRNA (PMID 25905778)
- Resveratrol inhibits the reaction [Sunitinib results in increased expression of CTF1 mRNA] (PMID 24247421)
- [Resveratrol co-treated with Pravastatin] affects the localization of CTNNB1 protein (PMID 17188708)
- [Resveratrol co-treated with Streptozocin] results in increased expression of CTSS mRNA (PMID 25905778)
- Resveratrol inhibits the reaction [TNF protein results in increased expression of CX3CL1 protein] (PMID 16614140)
- chromium mesoporphyrin inhibits the reaction [Resveratrol results in decreased activity of CXCL1 protein] (PMID 20117814)
- chromium mesoporphyrin inhibits the reaction [Resveratrol results in decreased expression of CXCL1 protein] (PMID 21192278)
- Fulvestrant inhibits the reaction [Resveratrol results in decreased expression of CXCL1 protein] (PMID 18277952, 21192278)
- Resveratrol affects the reaction [lipopolysaccharide, Escherichia coli O111 B4 results in increased expression of CXCL1 mRNA] (PMID 15734790)
- Resveratrol inhibits the reaction [lipopolysaccharide, Escherichia coli O111 B4 results in increased expression of CXCL1 protein] (PMID 15734790)
- SB 203580 inhibits the reaction [Resveratrol results in decreased expression of CXCL1 protein] (PMID 21192278)
- Wortmannin inhibits the reaction [Resveratrol results in decreased activity of CXCL1 protein] (PMID 20117814)
- chromium mesoporphyrin inhibits the reaction [Resveratrol results in decreased activity of CXCL2 protein] (PMID 20117814)
- chromium mesoporphyrin inhibits the reaction [Resveratrol results in decreased expression of CXCL2 protein] (PMID 21192278)
- Fulvestrant inhibits the reaction [Resveratrol results in decreased expression of CXCL2 protein] (PMID 18277952, 21192278)
- Resveratrol affects the reaction [lipopolysaccharide, Escherichia coli O111 B4 results in increased expression of CXCL2 mRNA] (PMID 15734790)
- SB 203580 inhibits the reaction [Resveratrol results in decreased expression of CXCL2 protein] (PMID 21192278)
- Wortmannin inhibits the reaction [Resveratrol results in decreased activity of CXCL2 protein] (PMID 20117814)
- Resveratrol affects the reaction [lipopolysaccharide, Escherichia coli O111 B4 results in increased expression of CXCL3 mRNA] (PMID 15734790)
- Leuprolide inhibits the reaction [Resveratrol results in decreased expression of CXCL8 protein] (PMID 25462211)
- Resveratrol inhibits the reaction [Leuprolide results in decreased expression of CXCL8 protein] (PMID 25462211)
- Resveratrol inhibits the reaction [Smoke results in increased secretion of CXCL8 protein] (PMID 17041012)
- GW 6471 inhibits the reaction [Resveratrol inhibits the reaction [Niacinamide results in increased expression of CYBA mRNA]] (PMID 23422569)
- [Resveratrol co-treated with Streptozocin] results in increased expression of CYBA mRNA (PMID 25905778)
- Resveratrol inhibits the reaction [Glucose results in increased expression of CYBA mRNA] (PMID 22245600)
- Resveratrol inhibits the reaction [Glucose results in increased expression of CYBA protein] (PMID 22245600)
- Resveratrol inhibits the reaction [[[[Glucose results in increased expression of CYBA protein] co-treated with [Glucose results in increased expression of NCF1 protein]] results in increased chemical synthesis of Reactive Oxygen Species] which results in increased expression of FN1 protein] (PMID 22245600)
- Resveratrol inhibits the reaction [Niacinamide results in increased expression of CYBA mRNA] (PMID 23422569)
- dorsomorphin inhibits the reaction [Resveratrol inhibits the reaction [Glucose results in increased expression of CYBB protein]] (PMID 26054749)
- Resveratrol inhibits the reaction [Glucose results in increased expression of CYBB protein] (PMID 26054749)
- Resveratrol inhibits the reaction [Oxygen deficiency results in increased expression of CYBB mRNA] (PMID 24492474)
- Resveratrol inhibits the reaction [Oxygen deficiency results in increased expression of CYBB protein] (PMID 24492474)
- Resveratrol inhibits the reaction [Rotenone results in increased expression of CYBB protein] (PMID 23593274)
- Resveratrol inhibits the reaction [1-Methyl-4-phenylpyridinium affects the localization of CYCS protein] (PMID 19466539)
- Resveratrol inhibits the reaction [Fluoxetine results in decreased expression of CYP11A1 mRNA] (PMID 26348076)
- [Simvastatin co-treated with Resveratrol] results in decreased expression of CYP11A1 mRNA (PMID 24524197)
- Resveratrol promotes the reaction [Simvastatin results in decreased expression of CYP17A1 mRNA] (PMID 24524197)
- Simvastatin promotes the reaction [Resveratrol results in decreased expression of CYP17A1 mRNA] (PMID 24524197)
- [Resveratrol co-treated with Streptozocin] results in increased expression of CYP1A1 mRNA (PMID 25905778)
- Resveratrol inhibits the reaction [[Benzo(a)pyrene co-treated with 9,10-Dimethyl-1,2-benzanthracene] results in increased expression of CYP1A1 protein] (PMID 10496962)
